Organism: Homo sapiens

Regulation collected from pathway and interaction resources:
- AR (Androgen receptor) regulates transcription of [this gene product] [HTRIdb; PMID 20610535]
- CTCF (Transcriptional repressor CTCF) induces transcription of [this gene product] [DoRothEA-A, HOCOMOCO, ORegAnno, PAZAR, DoRothEA confidence A; PMID 22951020]
- FOXP3 (Forkhead box protein P3) regulates transcription of [this gene product] [HTRIdb; PMID 20554955]
- Binding partners, no direction known: PDCD6 [HINT, HPRD, HuRI, IntAct, SPIKE; PMID 27784779, 35271311, 16189514, 25416956, 32296183]

Intercellular roles and location: ecm, extracellular, intracellular

Target: HEBP2
Identifier: Q9Y5Z4
Protein name: Heme-binding protein 2